Organism: Homo sapiens

Regulation collected from pathway and interaction resources:
TRPC1 (Short transient receptor potential channel 1) activates [this gene product] [HPRD, Lit-BM-17, TRIP; PMID 12032305, 12857742, 11301024, 12377790, 16270640, 16418302, 16818374, 17416589, 17892531, 19307462, 19812031, 22144671, 22534489]
NHERF1 (Na(+)/H(+) exchange regulatory cofactor NHE-RF1) activates [this gene product] [HPRD, TRIP; PMID 10980202, 12154080, 15540229, 18048348]
FYN (Tyrosine-protein kinase Fyn) acts on [this gene product] [TRIP, dbPTM; PMID 16144838, 18048348]
ITCH (E3 ubiquitin-protein ligase Itchy homolog) inhibits [this gene product] [HPRD, SIGNOR; PMID 17110928]
RNF24 (RING finger protein 24) inhibits [this gene product] [TRIP; PMID 17850865]
AR (Androgen receptor) regulates transcription of [this gene product] [HTRIdb; PMID 20610535]
FOXP3 (Forkhead box protein P3) regulates transcription of [this gene product] [HTRIdb; PMID 20554955]
Phosphorylation at Tyr959 by FYN [dbPTM; PMID 16144838]
Binding partners, no direction known: ITPR1 [HPRD, Lit-BM-17; PMID 11163362, 14505576]; ITPR2 [HPRD, Lit-BM-17, SPIKE; PMID 11163362]; ITPR3 [HINT, HPRD, Lit-BM-17; PMID 11163362, 11290752]; MX1 [HPRD, SPIKE, TRIP; PMID 15757897, 17145710]; TJP1 [HPRD, TRIP; PMID 15540229]; TRPC5 [HPRD, Lit-BM-17, TRIP; PMID 12032305, 12377790, 16270640]

Intercellular roles and location: intracellular, ion channel, peripheral, plasma membrane, receptor, transmembrane, transporter

Target: TRPC4
Identifier: Q9UBN4
Protein name: Short transient receptor potential channel 4